Flow chart of the l-ornithine pathway showing polyamine formation and polyamine oxidation
Arginase: A Multifaceted Enzyme Important in Health and Disease. R. William Caldwell, et al. Physiol Rev. 2018 Apr 1;98(2):641-665. PMC5966718, F3

Flow chart of the l-ornithine pathway showing polyamine formation and polyamine oxidation. MDL, MDL-72,527 [N,N′-bis(2,3-butadienyl)-1,4-butanediamine]; ODC, ornithine decarboxylase; OAT, ornithine aminotransferase; SMO, spermine oxidase; APAO, N(1)-acetyl polyamine oxidase; SSAT, spermine spermidine acetyl transferase.
